Pathway: glycerophospholipid metabolism
Organism: Treponema pallidum subsp. pallidum (strain SS14)

Class: Membrane lipid metabolism

Member: Glycerol-3-phosphate dehydrogenase [NAD(P)+], gene gpsA (TPASS_1009), UniProt B2S4P6, EC 1.1.1.94
  dihydroxyacetone phosphate + NADH + H(+) => sn-glycerol 3-phosphate + NAD(+) [RHEA:11092]
  dihydroxyacetone phosphate + NADPH + H(+) => sn-glycerol 3-phosphate + NADP(+) [RHEA:11096]
  Location: Cytoplasm
  Function: Catalyzes the reduction of the glycolytic intermediate dihydroxyacetone phosphate (DHAP) to sn-glycerol 3-phosphate (G3P), the key precursor for phospholipid synthesis.
  Evidence for the pathway: by sequence model
